Kinetic measurements of one enzymatic reaction
Glycine max: soyasapogenol B glucuronide galactosyltransferase (EC 2.4.1.272), GmSGT2 (D4Q9Z4). Source: Identification and characterization of glycosyltransferases involved in the biosynthesis of soyasaponin I in Glycine max (PMID 20350545).
  - forward direction

Reaction: UDP-D-galactose + Soyasapogenol B monoglucuronide <-> UDP + Soyasaponin III (SABIO-RK)